Pathway figure: Carotenoid metabolic pathway
Paper: Integrated Analysis of the Metabolome and Transcriptome During Apple Ripening to Highlight Aroma Determinants in Ningqiu Apples. Jun Ma, et al. Plants (Basel). 2025 Apr;14(8). PMC12030433, F5
Automatic matches of the figure's words to Homo sapiens gene names (unchecked): SI, POR, CCS

Caption: Carotenoid metabolic pathway. Expression levels of DEGs are reported in red–green scaled boxes, while the accumulation of DAMs is reported in blue–red scaled boxes. For each transcript/metabolite, the abundance level is represented by a heat map, where the blocks shown from left to right represent the three stages of the peel and pulp: green fruiting (S1), color change (S2), and ripening (S3)
